Polypeptide chain elongation in Sulfurimonas denitrificans (strain ATCC 33889 / DSM 1251) (Thiomicrospira denitrificans (strain ATCC 33889 / DSM 1251))

Class: Protein biosynthesis

Member: Elongation factor P, gene efp (Suden_0908), UniProt Q30S45
  Location: Cytoplasm
  Function: Involved in peptide bond synthesis. Stimulates efficient translation and peptide-bond synthesis on native or reconstituted 70S ribosomes in vitro. Probably functions indirectly by altering the affinity of the ribosome for aminoacyl-tRNA, thus increasing their reactivity as acceptors for peptidyl transferase.
  Evidence for the pathway: by sequence model
